N(6),N(6),N(6)-trimethyl-L-lysyl-[protein] (cpd42557) in ModelSEED biochemistry

Formed in:
- 3 S-Adenosyl-L-methionine + L-lysyl-[protein] <=> 3 S-Adenosyl-homocysteine + 3 H+ + N(6),N(6),N(6)-trimethyl-L-lysyl-[protein] (rxn53653)
- S-Adenosyl-L-methionine + N(6),N(6)-dimethyl-L-lysyl-[protein] <=> S-Adenosyl-homocysteine + H+ + N(6),N(6),N(6)-trimethyl-L-lysyl-[protein] (rxn53655)
Consumed in:
- O2 + 2-Oxoglutarate + N(6),N(6),N(6)-trimethyl-L-lysyl-[protein] <=> CO2 + Succinate + Formaldehyde + N(6),N(6)-dimethyl-L-lysyl-[protein] (rxn55161)